L-arginine biosynthesis in Synechococcus sp. (strain JA-2-3B'a(2-13)) (Cyanobacteria bacterium Yellowstone B-Prime)

Class: Amino-acid biosynthesis

Sub-pathway: L-arginine from L-ornithine and carbamoyl phosphate
Step 2 of 3: Argininosuccinate synthase, gene argG (CYB_1752), UniProt Q2JKS2, EC 6.3.4.5
  L-citrulline + L-aspartate + ATP = 2-(N(omega)-L-arginino)succinate + AMP + diphosphate + H(+) [RHEA:10932]
  Location: Cytoplasm
  Evidence for the pathway: by sequence model
Step 3 of 3: Argininosuccinate lyase, gene argH (CYB_2070), UniProt Q2JJY4, EC 4.3.2.1
  2-(N(omega)-L-arginino)succinate = fumarate + L-arginine [RHEA:24020]
  Location: Cytoplasm
  Evidence for the pathway: by sequence model

Sub-pathway: N(2)-acetyl-L-ornithine from L-glutamate
Step 2 of 4: Acetylglutamate kinase, gene argB (CYB_1687), UniProt Q2JHF7, EC 2.7.2.8
  N-acetyl-L-glutamate + ATP = N-acetyl-L-glutamyl 5-phosphate + ADP [RHEA:14629]
  Location: Cytoplasm
  Evidence for the pathway: by sequence model
